Drug group: Antithrombin
KEGG drug group DG03285

Class
  Blood modifier agent
  DG01950  Antithrombotic agent
  DG01709  Heparin anticoagulant

Members
  D06571  Antithrombin III human (USP); Antithrombin III (INN)
  D08795  Human antithrombin III, freeze-dried concentrated  <JP>
  D08858  Antithrombin alfa (INN/USAN)
  D10684  Antithrombin gamma (INN); Antithrombin gamma (genetical recombination) (JAN)  <JP>
